A drug

[Properties]
* Formula: (C11H17NO3)2. H2SO4
* Exact mass: 520.2091
* Mol weight: 520.60

[Efficacy]
* Bronchodilator, beta2-Adrenergic receptor agonist

[Diseases]
* Bronchial asthma
* Emphysema

[Targets]
* ADRB2

[Pathways of the targets]
* Calcium signaling pathway (hsa04020)
* cAMP signaling pathway (hsa04024)
* Neuroactive ligand-receptor interaction (hsa04080)

[Interactions]
* Drug interaction

[Class]
* Cardiovascular agent
* DG01456  Adrenergic receptor agonist
* DG01455  beta-Adrenergic receptor agonist
* DG01452  beta2-Adrenergic receptor agonist

Name of this drug: Metaproterenol sulfate (USP)
KEGG drug D00685
Also called: Orciprenaline sulfate (JP18); Alupent (TN)

[Classification]
* Anatomical Therapeutic Chemical (ATC) classification > R RESPIRATORY SYSTEM > R03 DRUGS FOR OBSTRUCTIVE AIRWAY DISEASES > R03A ADRENERGICS, INHALANTS > R03AB Non-selective beta-adrenoreceptor agonists > R03AB03 Orciprenaline
* Anatomical Therapeutic Chemical (ATC) classification > R RESPIRATORY SYSTEM > R03 DRUGS FOR OBSTRUCTIVE AIRWAY DISEASES > R03C ADRENERGICS FOR SYSTEMIC USE > R03CB Non-selective beta-adrenoreceptor agonists > R03CB03 Orciprenaline
* Drug groups > Cardiovascular agent > DG01456  Adrenergic receptor agonist > DG01455  beta-Adrenergic receptor agonist > DG01452  beta2-Adrenergic receptor agonist > DG01044  Orciprenaline
* Target-based classification of drugs > G Protein-coupled receptors > Rhodopsin family > Adrenaline > ADRB2
* Drugs listed in the Japanese Pharmacopoeia > Chemicals

[Comment]
* Phenethylamine derivative
* ATC code: R03AB03 R03CB03
* Chemical structure group: DG01044

[Cross-references]
* CAS: 5874-97-5
* PubChem: 7847751
* LigandBox: D00685
* NIKKAJI: J220.045G
